BioModels BIOMD0000000599: Coggins2014 - CXCL12 dependent recruitment of beta arrestin

Organism: Homo sapiens
Publication: PMID 24896823
Annotated as: GO:0038160, GO:0038146

Compartments: Intracellular (size 1)

Species
- Be: symbol species_2; initial 328437; UniProt P32121 ARRB2. Be (is) human Beta-arrestin-2. It is not labelled. Be in the model is endogenous.
- Bp: symbol species_3; initial 492656; UniProt P32121 ARRB2; UniProt Q718F0. Bp is human Beta-arrestin-2 tagged with C-terminal of click beetle luciferase. Used (has part) Beta-arrestin-2 , and (has part) click beetle luciferase (potentially use (has version)?).
- C4: symbol species_4; initial 0; UniProt P48061 CXCL12; UniProt P61073 CXCR4; UniProt Q718F0. Complex of: -R4 is Complementation receptor (human) CXCR4, with N-terminus of click beetle luciferase, amino acids 395-542. -L12 is human CXCL12, Stromal cell-derived factor-1. This is not labelled.
- C4Be: symbol species_5; initial 0; UniProt Q718F0; UniProt P48061 CXCL12; UniProt P32121 ARRB2; UniProt P61073 CXCR4. Complex of: -R4 is Complementation receptor (human) CXCR4, with N-terminus of click beetle luciferase, amino acids 395-542. -L12 is human CXCL12, Stromal cell-derived factor-1. This is not labelled. -Be is human Beta-arrestin-2. It is not labelled. Be in the model is endogenous.
- C4Beii: symbol species_6; initial 0; UniProt P48061 CXCL12; UniProt P61073 CXCR4; UniProt Q718F0. Intracellular complex (after dissociation of endogenous Beta-arrestin-2) of: -R4 is Complementation receptor (human) CXCR4, with N-terminus of click beetle luciferase, amino acids 395-542. -L12 is human CXCL12, Stromal cell-derived factor-1. This is not labelled.
- C4Bp: symbol species_7; initial 0; UniProt P61073 CXCR4; UniProt P32121 ARRB2; UniProt P48061 CXCL12; UniProt Q718F0. Complex of: -R4 is Complementation receptor (human) CXCR4, with N-terminus of click beetle luciferase, amino acids 395-542. -L12 is human CXCL12, Stromal cell-derived factor-1. This is not labelled. -Bp is human Beta-arrestin-2 tagged with C-terminal of click beetle luciferase.
- C4Bpi: symbol species_8; initial 0; UniProt P61073 CXCR4; UniProt Q718F0; UniProt P32121 ARRB2; UniProt P48061 CXCL12. Intracellular Complex of: -R4 is Complementation receptor (human) CXCR4, with N-terminus of click beetle luciferase, amino acids 395-542. -L12 is human CXCL12, Stromal cell-derived factor-1. This is not labelled. -Bp is human Beta-arrestin-2 tagged with C-terminal of click beetle luciferase.
- C7: symbol species_9; initial 0; UniProt P25106 ACKR3; UniProt P48061 CXCL12; UniProt Q718F0. Complex of: -R7 is Complementation receptor (human) CXCR7, with N-terminus of click beetle luciferase, amino acids 2-413. -L12 is human CXCL12, Stromal cell-derived factor-1. This is not labelled.
- C7Bei: symbol species_10; initial 0; UniProt P25106 ACKR3; UniProt P32121 ARRB2; UniProt P48061 CXCL12; UniProt Q718F0. Intracellular Complex of: -R7 is Complementation receptor (human) CXCR7, with N-terminus of click beetle luciferase, amino acids 2-413. -L12 is human CXCL12, Stromal cell-derived factor-1. This is not labelled. -Be is human Beta-arrestin-2. It is not labelled. Be in the model is endogenous.
- C7Beii: symbol species_11; initial 0; UniProt P48061 CXCL12; UniProt P32121 ARRB2; UniProt Q718F0; UniProt P25106 ACKR3. Intracellular Complex (after traficking to late endosomes) of: -R7 is Complementation receptor (human) CXCR7, with N-terminus of click beetle luciferase, amino acids 2-413. -L12 is human CXCL12, Stromal cell-derived factor-1. This is not labelled. -Be is human Beta-arrestin-2. It is not labelled. Be in the model is endogenous.
- C7Bp: symbol species_12; initial 0; UniProt P32121 ARRB2; UniProt P48061 CXCL12; UniProt Q718F0; UniProt P25106 ACKR3. Complex of: -R7 is Complementation receptor (human) CXCR7, with N-terminus of click beetle luciferase, amino acids 2-413. -L12 is human CXCL12, Stromal cell-derived factor-1. This is not labelled. -Bp is human Beta-arrestin-2 tagged with C-terminal of click beetle luciferase.
- C7Bpi: symbol species_13; initial 0; UniProt P25106 ACKR3; UniProt Q718F0; UniProt P48061 CXCL12; UniProt P32121 ARRB2. Intracellular Complex of: -R7 is Complementation receptor (human) CXCR7, with N-terminus of click beetle luciferase, amino acids 2-413. -L12 is human CXCL12, Stromal cell-derived factor-1. This is not labelled. -Bp is human Beta-arrestin-2 tagged with C-terminal of click beetle luciferase.
- L12i: symbol species_14; initial 0; UniProt P48061 CXCL12. Intracellular -L12 is human CXCL12, Stromal cell-derived factor-1. It is not labelled.
- R4: symbol species_15; initial 133540; UniProt P61073 CXCR4; UniProt Q718F0. Complementation receptor (human) CXCR4, with N-terminus of click beetle luciferase, amino acids 395-542. -(Has Part) of human CXCR4 since it is CXCR4, and (Has Part) of click beetle luciferase (potentially use (has version)?).
- R4Be: symbol species_16; initial 5434.49; UniProt Q718F0; UniProt P61073 CXCR4; UniProt P32121 ARRB2. Complex of: -R4 is Complementation receptor (human) CXCR4, with N-terminus of click beetle luciferase, amino acids 395-542. -Be (is) human Beta-arrestin-2. It is not labelled. Be in the model is endogenous.
- C7Bpii: symbol species_17; initial 0; UniProt Q718F0; UniProt P32121 ARRB2; UniProt P48061 CXCL12; UniProt P25106 ACKR3. Intracellular Complex (after traficking to late endosomes) of: -R7 is Complementation receptor (human) CXCR7, with N-terminus of click beetle luciferase, amino acids 2-413. -L12 is human CXCL12, Stromal cell-derived factor-1. This is not labelled. -Bp is human Beta-arrestin-2 tagged with C-terminal of click beetle luciferase.
- R7Bpii: symbol species_18; initial 345117; UniProt Q718F0; UniProt P25106 ACKR3. Intracellular receptor (after dissociation of Beta-arrestin-2 tagged with C-terminal of click beetle luciferase) of: -R7 is Complementation receptor (human) CXCR7, with N-terminus of click beetle luciferase, amino acids 2-413
- R7Bp: symbol species_19; initial 97340.8; UniProt P32121 ARRB2; UniProt P25106 ACKR3; UniProt Q718F0. Complex of: -R7 is Complementation receptor (human) CXCR7, with N-terminus of click beetle luciferase, amino acids 2-413. -Bp is human Beta-arrestin-2 tagged with C-terminal of click beetle luciferase.
- R7: symbol species_20; initial 509484; UniProt P25106 ACKR3; UniProt Q718F0. Complementation receptor (human) CXCR7, with N-terminus of click beetle luciferase, amino acids 2-413. -(Has Part) of human CXCR7 since it is CXCR7, and (Has Part) of click beetle luciferase (potentially use (has version)?).
- C4Bpii: symbol species_21; initial 0; UniProt P61073 CXCR4; UniProt Q718F0; UniProt P48061 CXCL12. Intracellular Complex (after dissociation of Beta-arrestin-2 tagged with C-terminal of click beetle luciferase) of: -R4 is Complementation receptor (human) CXCR4, with N-terminus of click beetle luciferase, amino acids 395-542. -L12 is human CXCL12, Stromal cell-derived factor-1. This is not labelled.
- C4Bei: symbol species_22; initial 0; UniProt Q718F0; UniProt P32121 ARRB2; UniProt P61073 CXCR4; UniProt P48061 CXCL12. Intracellular Complex of: -R4 is Complementation receptor (human) CXCR4, with N-terminus of click beetle luciferase, amino acids 395-542. -L12 is human CXCL12, Stromal cell-derived factor-1. This is not labelled. -Be is human Beta-arrestin-2. It is not labelled. Be in the model is endogenous.
- R4Bpi: symbol species_23; initial 271724; UniProt P61073 CXCR4; UniProt P32121 ARRB2; UniProt Q718F0. Intracellular Complex of: -R4 is Complementation receptor (human) CXCR4, with N-terminus of click beetle luciferase, amino acids 395-542. -Bp is human Beta-arrestin-2 tagged with C-terminal of click beetle luciferase.
- R4Bp: symbol species_24; initial 8151.73; UniProt P32121 ARRB2; UniProt Q718F0; UniProt P61073 CXCR4. Complex of: -R4 is Complementation receptor (human) CXCR4, with N-terminus of click beetle luciferase, amino acids 395-542. -Bp is human Beta-arrestin-2 tagged with C-terminal of click beetle luciferase.
- R7Be: symbol species_25; initial 64893.9; UniProt P32121 ARRB2; UniProt P25106 ACKR3; UniProt Q718F0. Complex of: -R7 is Complementation receptor (human) CXCR7, with N-terminus of click beetle luciferase, amino acids 2-413. -Be is human Beta-arrestin-2. It is not labelled. Be in the model is endogenous.
- R7Bei: symbol species_26; initial 101234; UniProt Q718F0; UniProt P32121 ARRB2; UniProt P25106 ACKR3. Intracellular Complex of: -R7 is Complementation receptor (human) CXCR7, with N-terminus of click beetle luciferase, amino acids 2-413. -Be is human Beta-arrestin-2. It is not labelled. Be in the model is endogenous.
- R7Beii: symbol species_27; initial 230078; UniProt P25106 ACKR3; UniProt Q718F0. Intracellular receptor (after dissociation of endogenous Beta-arrestin-2) of: -R7 is Complementation receptor (human) CXCR7, with N-terminus of click beetle luciferase, amino acids 2-413
- C7Be: symbol species_28; initial 0; UniProt P48061 CXCL12; UniProt P32121 ARRB2; UniProt P25106 ACKR3; UniProt Q718F0. Complex of: -R7 is Complementation receptor (human) CXCR7, with N-terminus of click beetle luciferase, amino acids 2-413. -L12 is human CXCL12, Stromal cell-derived factor-1. This is not labelled. -Be is human Beta-arrestin-2. It is not labelled. Be in the model is endogenous.
- R4Bei: symbol species_29; initial 181150; UniProt Q718F0; UniProt P32121 ARRB2; UniProt P61073 CXCR4. Intracellular Complex of: -R4 is Complementation receptor (human) CXCR4, with N-terminus of click beetle luciferase, amino acids 395-542. -Be (is) human Beta-arrestin-2. It is not labelled. Be in the model is endogenous.
- R7Bpi: symbol species_30; initial 151852; UniProt Q718F0; UniProt P25106 ACKR3; UniProt P32121 ARRB2. Intracellular Complex of: -R7 is Complementation receptor (human) CXCR7, with N-terminus of click beetle luciferase, amino acids 2-413. -Bp is human Beta-arrestin-2 tagged with C-terminal of click beetle luciferase.
- L12: symbol species_1; initial 1.16e+08; UniProt P48061 CXCL12. L12 is human CXCL12, Stromal cell-derived factor-1. It is not labelled.

Reactions
1. Be binding R4: Be + R4 <=> R4Be
   modifiers: R4, R4Be, Be
   rate = compartment_2 * function_1(parameter_21, parameter_3, species_15, species_16, species_2)
   GO:1990763
2. Bp binding R4: Bp + R4 <=> R4Bp
   modifiers: R4, R4Bp, Bp
   rate = compartment_2 * function_2(parameter_21, parameter_3, species_15, species_24, species_3)
   GO:1990763
3. Be binding C4: Be + C4 <=> C4Be
   modifiers: Be, C4, C4Be
   rate = compartment_2 * function_3(parameter_3, parameter_9, species_2, species_4, species_5)
   GO:1990763
4. Bp binding C4: Bp + C4 <=> C4Bp
   modifiers: Bp, C4, C4Bp
   rate = compartment_2 * function_4(parameter_3, parameter_9, species_3, species_4, species_7)
   GO:1990763
5. Be binding R7: Be + R7 <=> R7Be
   modifiers: Be, R7, R7Be
   rate = compartment_2 * function_5(parameter_22, parameter_4, species_2, species_20, species_25)
   GO:1990763
6. Bp binding R7: Bp + R7 <=> R7Bp
   modifiers: R7Bp, R7, Bp
   rate = compartment_2 * function_8(parameter_22, parameter_4, species_19, species_20, species_3)
   GO:1990763
7. Be binding C7: Be + C7 <=> C7Be
   modifiers: Be, C7Be, C7
   rate = compartment_2 * function_6(parameter_10, parameter_4, species_2, species_28, species_9)
   GO:1990763
8. Bp binding C7: Bp + C7 <=> C7Bp
   modifiers: C7Bp, Bp, C7
   rate = compartment_2 * function_7(parameter_10, parameter_4, species_12, species_3, species_9)
   GO:1990763
9. Internalization of R4Be: R4Be => R4Bei + Be
   modifier: R4Be
   rate = compartment_2 * parameter_11 * species_16
   GO:0002031
10. Internalization of R4Bp: R4Bp => R4Bpi + Bp
   modifier: R4Bp
   rate = compartment_2 * parameter_11 * species_24
   GO:0002031
11. Internalization of C4Be: C4Be => C4Bei + L12i
   modifier: C4Be
   rate = compartment_2 * parameter_23 * species_5
   GO:0002031
12. Internalization of C4Bp: C4Bp => C4Bpi + L12i
   modifier: C4Bp
   rate = compartment_2 * parameter_23 * species_7
   GO:0002031
13. Internalization of R7Be: R7Be => R7Bei
   modifier: R7Be
   rate = compartment_2 * parameter_12 * species_25
   GO:0002031
14. Internalization of R7Bp: R7Bp => R7Bpi
   modifier: R7Bp
   rate = compartment_2 * parameter_12 * species_19
   GO:0002031
15. Internalization of C7Be: C7Be => C7Bei + L12i
   modifier: C7Be
   rate = compartment_2 * parameter_24 * species_28
   GO:0002031
16. Internalization of C7Bp: C7Bp => C7Bpi + L12i
   modifier: C7Bp
   rate = compartment_2 * parameter_24 * species_12
   GO:0002031
17. Dissocation of Be from C4Bei: C4Bei => C4Beii + Be
   modifier: C4Bei
   rate = compartment_2 * parameter_14 * species_22
   GO:0043241
18. Dissociation of Bp from C4Bpi: C4Bpi => C4Bpii + Bp
   modifier: C4Bpi
   rate = compartment_2 * parameter_14 * species_8
   GO:0043241
19. Dissociation of Be from R7Bei: R7Bei => R7Beii + Be
   modifier: R7Bei
   rate = compartment_2 * parameter_15 * species_26
   GO:0043241
20. Dissociation of Bp from R7Bpi: R7Bpi => R7Bpii + Bp
   modifier: R7Bpi
   rate = compartment_2 * parameter_15 * species_30
   GO:0043241
21. Trafficking of C7Bei to late endosomes: C7Bei => C7Beii
   modifier: C7Bei
   rate = compartment_2 * parameter_13 * species_10
   GO:0045022
22. Trafficking of C7Bpi to late endosomes: C7Bpi => C7Bpii
   modifier: C7Bpi
   rate = compartment_2 * parameter_13 * species_13
   GO:0045022
23. Recycling of R4Bei: R4Bei => R4
   modifier: R4Bei
   rate = compartment_2 * parameter_16 * species_29
   GO:0001881
24. Recycling of R4Bpi: R4Bpi => R4
   modifier: R4Bpi
   rate = compartment_2 * parameter_16 * species_23
   GO:0001881
25. Recycling of R7Beii: R7Beii => R7
   modifier: R7Beii
   rate = compartment_2 * parameter_17 * species_27
   GO:0001881
26. Recycling of R7Bpii: R7Bpii => R7
   modifier: R7Bpii
   rate = compartment_2 * parameter_17 * species_18
   GO:0001881
27. Recycling of C7Beii: C7Beii => R7 + Be
   modifier: C7Beii
   rate = compartment_2 * parameter_18 * species_11
   GO:0001881
28. Recycling of C7Bpii: C7Bpii => R7 + Bp
   modifier: C7Bpii
   rate = compartment_2 * parameter_18 * species_17
   GO:0001881
29. Degradation of C4Beii: C4Beii => (nothing)
   modifier: C4Beii
   rate = compartment_2 * parameter_19 * species_6
   GO:0030163
30. Degradation of C4Bpii: C4Bpii => (nothing)
   modifier: C4Bpii
   rate = compartment_2 * parameter_19 * species_21
   GO:0030163
31. Degradation of L12i: L12i => (nothing)
   modifier: L12i
   rate = compartment_2 * parameter_20 * species_14
   GO:0030163
32. L12 binding R4: L12 + R4 <=> C4
   modifiers: L12, R4, C4
   rate = compartment_2 * function_9(parameter_1, parameter_28, parameter_30, parameter_5, parameter_7, species_1, species_15, species_4)
   GO:0031723, GO:0035716
33. L12 binding R7: L12 + R7 <=> C7
   modifiers: L12, R7, C7
   rate = compartment_2 * function_10(parameter_2, parameter_28, parameter_30, parameter_6, parameter_7, species_1, species_20, species_9)
   GO:0035716
34. L12 binding R4Be: L12 + R4Be <=> C4Be
   modifiers: L12, R4Be, C4Be
   rate = compartment_2 * function_11(parameter_1, parameter_21, parameter_28, parameter_30, parameter_5, parameter_7, parameter_9, species_1, species_16, species_5)
   GO:0031723, GO:0035716
35. L12 binding R4Bp: L12 + R4Bp <=> C4Bp
   modifiers: L12, R4Bp, C4Bp
   rate = compartment_2 * function_12(parameter_1, parameter_21, parameter_28, parameter_30, parameter_5, parameter_7, parameter_9, species_1, species_24, species_7)
   GO:0031723, GO:0035716
36. L12 binding R7Be: L12 + R7Be <=> C7Be
   modifiers: L12, R7Be, C7Be
   rate = compartment_2 * function_13(parameter_10, parameter_2, parameter_22, parameter_28, parameter_30, parameter_6, parameter_7, species_1, species_25, species_28)
   GO:0035716
37. L12 binding R7Bp: L12 + R7Bp <=> C7Bp
   modifiers: L12, C7Bp, R7Bp
   rate = compartment_2 * function_14(parameter_10, parameter_2, parameter_22, parameter_28, parameter_30, parameter_6, parameter_7, species_1, species_12, species_19)
   GO:0035716

Rules and equations
- Total4 = species_7 + species_8 + species_24
- Total7 = species_12 + species_13 + species_17 + species_19 + species_30
- _Beta = (species_2 + species_3) / (Metabolite_1 + Metabolite_3) * 100
- _CXCR4 = (species_4 + species_15) / (Metabolite_5 + Metabolite_27) * 100
- _CXCR7 = (species_9 + species_20) / (Metabolite_15 + Metabolite_37) * 100

Functions
- function_8(parameter_22, parameter_4, species_19, species_20, species_3) = parameter_4 * (species_3 * species_20 - parameter_22 * species_19)
- function_5(parameter_22, parameter_4, species_2, species_20, species_25) = parameter_4 * (species_2 * species_20 - parameter_22 * species_25)
- function_14(parameter_10, parameter_2, parameter_22, parameter_28, parameter_30, parameter_6, parameter_7, species_1, species_12, species_19) = parameter_2 * parameter_7 / (parameter_28 * parameter_30) * (species_1 * species_19 - parameter_6 * parameter_10 * parameter_28 * parameter_30 / parameter_7 / parameter_22 * species_12)
- function_13(parameter_10, parameter_2, parameter_22, parameter_28, parameter_30, parameter_6, parameter_7, species_1, species_25, species_28) = parameter_2 * parameter_7 / (parameter_28 * parameter_30) * (species_1 * species_25 - parameter_6 * parameter_10 * parameter_28 * parameter_30 / parameter_7 / parameter_22 * species_28)
- function_9(parameter_1, parameter_28, parameter_30, parameter_5, parameter_7, species_1, species_15, species_4) = parameter_1 * parameter_7 / (parameter_28 * parameter_30) * (species_15 * species_1 - parameter_5 * parameter_28 * parameter_30 / parameter_7 * species_4)
- function_11(parameter_1, parameter_21, parameter_28, parameter_30, parameter_5, parameter_7, parameter_9, species_1, species_16, species_5) = parameter_1 * parameter_7 / (parameter_28 * parameter_30) * (species_1 * species_16 - parameter_5 * parameter_9 * parameter_28 * parameter_30 / parameter_7 / parameter_21 * species_5)
- function_4(parameter_3, parameter_9, species_3, species_4, species_7) = parameter_3 * (species_3 * species_4 - parameter_9 * species_7)
- function_2(parameter_21, parameter_3, species_15, species_24, species_3) = parameter_3 * (species_3 * species_15 - parameter_21 * species_24)
- function_1(parameter_21, parameter_3, species_15, species_16, species_2) = parameter_3 * (species_2 * species_15 - parameter_21 * species_16)
- function_10(parameter_2, parameter_28, parameter_30, parameter_6, parameter_7, species_1, species_20, species_9) = parameter_2 * parameter_7 / (parameter_28 * parameter_30) * (species_20 * species_1 - parameter_6 * parameter_28 * parameter_30 / parameter_7 * species_9)
- function_6(parameter_10, parameter_4, species_2, species_28, species_9) = parameter_4 * (species_2 * species_9 - parameter_10 * species_28)
- function_3(parameter_3, parameter_9, species_2, species_4, species_5) = parameter_3 * (species_2 * species_4 - parameter_9 * species_5)
- function_12(parameter_1, parameter_21, parameter_28, parameter_30, parameter_5, parameter_7, parameter_9, species_1, species_24, species_7) = parameter_1 * parameter_7 / (parameter_28 * parameter_30) * (species_1 * species_24 - parameter_5 * parameter_9 * parameter_28 * parameter_30 / parameter_7 / parameter_21 * species_7)
- function_7(parameter_10, parameter_4, species_12, species_3, species_9) = parameter_4 * (species_3 * species_9 - parameter_10 * species_12)

Parameters
parameter_1 (kf,L12,4) = 0.0021; parameter_2 (kf,L12,7) = 0.0014; parameter_3 (kf,B,4) = 8.5e-09; parameter_4 (kf,B,7) = 1.4e-08; parameter_5 (KD,R4,L12) = 40; parameter_6 (KD,R7,L12) = 0.84; parameter_9 (KD,C4,B) = 5.1e+06; parameter_10 (KD,C7,B) = 650000; parameter_11 (ke,R4B) = 0.0023; parameter_12 (ke,R7B) = 0.0039; parameter_13 (ke,C7Bi) = 0.00055; parameter_14 (koff,B,4) = 0.00074
parameter_15 (koff,B,7) = 0.0025; parameter_16 (krec,R4Bi) = 6.9e-05; parameter_17 (krec,R7Bii) = 0.0011; parameter_18 (krec,C7Bii) = 0.00028; parameter_19 (kdeg,C4Bii) = 0.0001; parameter_20 (kdeg,L12i) = 0.0001; parameter_21 (KD,R4,B) = 7.8e+06; parameter_22 (KD,R7,B) = 2.3e+06; parameter_23 (ke,C4B) = 0.0047; parameter_24 (ke,C7B) = 0.0021; parameter_25 (n4) = 40000; parameter_26 (n7) = 40000
parameter_27 (n47) = 40000; parameter_28 (Nav) = 6.02e+23; parameter_29 (Vwell) = 7e-05; parameter_30 (Vcell) = 8.4e-12; parameter_7 (nmol_to_mol) = 1e+09; Metabolite_1 (Initial for Be) = 328437; Metabolite_3 (Initial for Bp) = 492656; Metabolite_5 (Initial for C4) = 0; Metabolite_15 (Initial for C7) = 0; Metabolite_27 (Initial for R4) = 133540; Metabolite_37 (Initial for R7) = 509484

Initial assignments
- Metabolite_1 = species_2
- Metabolite_3 = species_3
- Metabolite_5 = species_4
- Metabolite_15 = species_9
- Metabolite_27 = species_15
- Metabolite_37 = species_20